iYali: Reactions with no subsystem (part 1 of 5)
Organism: Yarrowia lipolytica
657 reactions and 181 genes.

1. 1,6-beta-glucan synthase (y000006)
   UDP-D-glucose [cytoplasm] -> (1-6)-beta-D-glucan [cell envelope] + H+ [cytoplasm] + UDP [cytoplasm]
   Genes: YALI0C14190g
   Evidence: PMID 8321211
   Note: Reaction included due to orthology and bidirectional BLAST with S. cerevisiae gene, added by getModelFromHomology

2. 1-acyl-sn-gylcerol-3-phosphate acyltransferase (y000008), EC 2.3.1.51
   acyl-CoA + 1-acyl-sn-glycerol 3-phosphate -> phosphatidate + coenzyme A  (endoplasmic reticulum membrane)
   Genes: YALI0E18964g or YALI0F19514g
   Note: Reaction included due to bidirectional BLAST with S. cerevisiae gene, collapsed lipid metabolism

3. 1-acyl-sn-gylcerol-3-phosphate acyltransferase (y000009), EC 2.3.1.51
   acyl-CoA + 1-acyl-sn-glycerol 3-phosphate -> phosphatidate + coenzyme A  (lipid particle)
   Genes: YALI0E18964g or YALI0F10010g or YALI0D17534g
   Note: Reaction included due to bidirectional BLAST with S. cerevisiae gene, collapsed lipid metabolism

4. 4-aminobenzoate synthase (y000067), EC 4.1.3.38
   4-amino-4-deoxychorismate -> 4-aminobenzoate + H+ + pyruvate  (cytoplasm)
   Genes: YALI0D16269g
   Note: Reaction included due to orthology with S. cerevisiae gene, added by getModelFromHomology

5. 4-aminobenzoate transport (y001605)
   4-aminobenzoate [cytoplasm] <-> 4-aminobenzoate [extracellular]
   Note: Modeling reaction required for intercellular transport, gene unknown

6. 4-aminobenzoate transport (y001606)
   4-aminobenzoate [cytoplasm] <-> 4-aminobenzoate [mitochondrion]
   Note: Modeling reaction required for intercellular transport, gene unknown

7. pyruvate transport (y001254)
   H+ [extracellular] + pyruvate [extracellular] <-> H+ [cytoplasm] + pyruvate [cytoplasm]
   Genes: YALI0C15488g or YALI0C21406g or YALI0D20108g or YALI0D24607g or YALI0E32901g
   Note: Reaction included due to orthology with S. cerevisiae gene, added by getModelFromHomology

8. pyruvate transport (y002034)
   H+ [cytoplasm] + pyruvate [cytoplasm] -> H+ [mitochondrion] + pyruvate [mitochondrion]
   Genes: YALI0F00264g and YALI0C03223g
   Evidence: PMID 22628558
   Note: Reaction included due to orthology with S. cerevisiae gene, added by getModelFromHomology

9. 4PP-IP5 depyrophosphorylation to IP6 (y000073), EC 2.7.4.21, 2.7.4.24, 3.6.1.52, 3.6.1.60
   4-diphospho-1D-myo-inositol pentakisphosphate + H2O <-> 2 H+ + myo-inositol hexakisphosphate + phosphate  (cytoplasm)
   Genes: YALI0A04675g or YALI0B13464g
   Evidence: PMID 17412958

10. 6PP-IP5 depyrophosphorylation to IP6 (y000092), EC 2.7.4.21, 2.7.4.24, 3.6.1.52, 3.6.1.60
   6-diphospho-1D-myo-inositol pentakisphosphate + H2O <-> 2 H+ + myo-inositol hexakisphosphate + phosphate  (cytoplasm)
   Genes: YALI0A04675g or YALI0B13464g
   Evidence: PMID 17412958

11. inositol hexakisphosphate transport (y001849)
   myo-inositol hexakisphosphate [cytoplasm] <-> myo-inositol hexakisphosphate [nucleus]
   Note: Modeling reaction required for intercellular transport, gene unknown

12. 5-diphosphoinositol-1,2,3,4,6-pentakisphosphate diphosphohydrolase (y000082), EC 3.6.1.52, 3.6.1.60
   5-diphospho-1D-myo-inositol pentakisphosphate + H2O -> 2 H+ + myo-inositol hexakisphosphate + phosphate  (cytoplasm)
   Genes: YALI0A04675g
   Evidence: PMID 10419486
   Note: Reaction included due to orthology with S. cerevisiae gene, added by getModelFromHomology

13. 5-methylthioribose-1-phosphate isomerase (y000087)
   S-methyl-5-thio-alpha-D-ribose 1-phosphate <-> S-methyl-5-thio-D-ribulose 1-phosphate  (cytoplasm)
   Genes: YALI0A16698g
   Evidence: PMID 14506228
   Note: Reaction curated in iYali4.0

14. 5-methylthio-5-deoxy-D-ribulose 1-phosphate dehydratase (y000086)
   S-methyl-5-thio-D-ribulose 1-phosphate -> 5-(methylsulfanyl)-2,3-dioxopentyl phosphate + H2O  (cytoplasm)
   Genes: YALI0C20427g
   Evidence: PMID 14506228
   Note: Reaction curated in iYali4.0

15. 5PP-IP5 pyrophosphorylation to 4,5-PP2-IP4 (y000088), EC 2.7.4.21, 2.7.4.24
   5-diphospho-1D-myo-inositol pentakisphosphate + 2 H+ + phosphate <-> 4,5-bis(diphospho)-1D-myo-inositol tetrakisphosphate + H2O  (cytoplasm)
   Genes: YALI0B13464g
   Evidence: PMID 17412958
   Note: Reaction included due to orthology and bidirectional BLAST with S. cerevisiae gene, added by getModelFromHomology

16. 5PP-IP5 pyrophosphorylation to 5,6-PP2-IP4 (y000089), EC 2.7.4.21, 2.7.4.24
   5-diphospho-1D-myo-inositol pentakisphosphate + 2 H+ + phosphate <-> 5,6-bis(diphospho)-1D-myo-inositol tetrakisphosphate + H2O  (cytoplasm)
   Genes: YALI0B13464g
   Evidence: PMID 17412958
   Note: Reaction included due to orthology and bidirectional BLAST with S. cerevisiae gene, added by getModelFromHomology

17. diphosphoinositol-1,3,4,6-tetrakisphosphate diphosphohydrolase (y000357), EC 3.6.1.52, 3.6.1.60
   5,6-bis(diphospho)-1D-myo-inositol tetrakisphosphate + 3 H2O -> 6 H+ + myo-inositol 1,3,4,5,6-pentakisphosphate + 3 phosphate  (cytoplasm)
   Genes: YALI0A04675g
   Evidence: PMID 10419486
   Note: Reaction included due to orthology with S. cerevisiae gene, added by getModelFromHomology

18. 1D-myo-inositol 1,3,4,5,6-pentakisphosphate diffusion (y001560)
   myo-inositol 1,3,4,5,6-pentakisphosphate [cytoplasm] <-> myo-inositol 1,3,4,5,6-pentakisphosphate [nucleus]
   Note: Modeling reaction required for intercellular transport, gene unknown

19. ADP-ribose 2,3-cyclic phosphodiesterase (y000155), EC 3.1.4.37
   2',3'-cyclic AMP + H+ + H2O -> adenosine 2'-phosphate  (cytoplasm)
   Genes: YALI0A20295g
   Evidence: PMID 10734185
   Note: Reaction included due to orthology with S. cerevisiae gene, added by getModelFromHomology

20. dihydroneopterin monophosphate dephosphorylase (y000348), EC 3.6.-.-
   7,8-dihydroneopterin 3'-phosphate + H2O -> 7,8-dihydroneopterin + phosphate  (cytoplasm)
   Genes: YALI0E33495g
   Note: Reaction included due to bidirectional BLAST with S. cerevisiae gene, added by getModelFromHomology

21. dhnpt transport (y001738)
   7,8-dihydroneopterin [cytoplasm] <-> 7,8-dihydroneopterin [mitochondrion]
   Note: Modeling reaction required for intercellular transport, gene unknown

22. ethyl acetate-hydrolyzing esterase (y000369), EC 3.1.-.-
   ethyl acetate + H2O -> acetate + ethanol + H+  (cytoplasm)
   Genes: YALI0B07227g
   Evidence: PMID 10855721
   Note: Reaction included due to orthology with S. cerevisiae gene, added by getModelFromHomology

23. acetate transport (y001106)
   acetate [cytoplasm] <-> acetate [extracellular]
   Genes: YALI0C23298g or YALI0C23617g or YALI0E12837g or YALI0E27291g or YALI0F13145g or YALI0F16225g
   Evidence: PMID 14968426
   Note: Reaction included due to bidirectional BLAST with S. cerevisiae gene, added by getModelFromHomology

24. acetate transport (y001635)
   acetate [cytoplasm] <-> acetate [nucleus]
   Note: Modeling reaction required for intercellular transport, gene unknown

25. ethanol transport (y001762)
   ethanol [cytoplasm] <-> ethanol [extracellular]
   Note: Modeling reaction required for intercellular transport, gene unknown

26. ethanol transport, mitochondrial (y001763)
   ethanol [cytoplasm] <-> ethanol [mitochondrion]
   Note: Modeling reaction required for intercellular transport, gene unknown

27. glutathione peroxidase, mitochondria (y000484)
   2 glutathione + hydrogen peroxide <-> glutathione disulfide + 2 H2O  (mitochondrion)
   Genes: YALI0F21219g
   Evidence: PMID 12138088
   Note: Reaction included due to orthology with S. cerevisiae gene, added by getModelFromHomology

28. heme O monooxygenase (y000530), EC 1.18.1.6
   heme o + NADH + oxygen -> H2O + heme a + NAD  (mitochondrion)
   Genes: YALI0B14839g and YALI0B02222g
   Evidence: PMID 11788607
   Note: Reaction included due to orthology with S. cerevisiae gene, added by getModelFromHomology

29. heme a transport (y004040)
   heme a [mitochondrion] <-> heme a [cytoplasm]
   Note: Modeling reaction required for intercellular transport, gene unknown

30. hydrogen peroxide reductase (thioredoxin) (y000550), EC 1.11.1.15
   hydrogen peroxide + TRX1 -> 2 H2O + TRX1 disulphide  (cytoplasm)
   Genes: YALI0E31647g and YALI0B15125g
   Evidence: PMID 15210711
   Note: Reaction included due to orthology and bidirectional BLAST with S. cerevisiae gene, added by getModelFromHomology, manual curated grRules

31. oxidized thioredoxin transport (y001991)
   TRX1 disulphide [cytoplasm] <-> TRX1 disulphide [peroxisome]
   Note: Modeling reaction required for intercellular transport, gene unknown

32. hydrogen peroxide reductase (thioredoxin) (y000551), EC 1.11.1.15
   hydrogen peroxide + TRX1 -> 2 H2O + TRX1 disulphide  (mitochondrion)
   Genes: YALI0F08195g and YALI0F01496g
   Evidence: PMID 10821871
   Note: Reaction included due to orthology and bidirectional BLAST with S. cerevisiae gene, added by getModelFromHomology, manual curated grRules

33. isoamyl acetate-hydrolyzing esterase (y000656), EC 3.1.-.-
   H2O + isoamyl acetate -> acetate + H+ + isoamylol  (cytoplasm)
   Genes: YALI0B07227g
   Evidence: PMID 10855721
   Note: Reaction included due to orthology with S. cerevisiae gene, added by getModelFromHomology

34. isoamyl alcohol transport (y001863)
   isoamylol [cytoplasm] <-> isoamylol [extracellular]
   Note: Modeling reaction required for intercellular transport, gene unknown

35. isoamyl alcohol transport (y001864)
   isoamylol [cytoplasm] <-> isoamylol [mitochondrion]
   Note: Modeling reaction required for intercellular transport, gene unknown

36. isobutyl acetate-hydrolyzing esterase (y000657), EC 3.1.-.-
   H2O + isobutyl acetate -> acetate + H+ + isobutanol  (cytoplasm)
   Genes: YALI0B07227g
   Evidence: PMID 10855721
   Note: Reaction included due to orthology with S. cerevisiae gene, added by getModelFromHomology

37. isobutyl alcohol transport (y001868)
   isobutanol [cytoplasm] <-> isobutanol [extracellular]
   Note: Modeling reaction required for intercellular transport, gene unknown

38. isobutyl alcohol transport (y001869)
   isobutanol [cytoplasm] <-> isobutanol [mitochondrion]
   Note: Modeling reaction required for intercellular transport, gene unknown

39. leukotriene A4 hydrolase (y000703), EC 3.3.2.6
   H2O + leukotriene A4 <-> (5S,6S)-di-HETE  (cytoplasm)
   Genes: YALI0F00396g
   Evidence: PMID 11601994
   Note: Reaction included due to bidirectional BLAST with S. cerevisiae gene, added by getModelFromHomology

40. leukotriene A4 hydrolase (y000704), EC 3.3.2.6
   H2O + leukotriene A4 <-> (5S,6S)-di-HETE  (nucleus)
   Genes: YALI0F00396g
   Evidence: PMID 11601994
   Note: Reaction included due to bidirectional BLAST with S. cerevisiae gene, added by getModelFromHomology

41. leukotriene A4 hydrolase (y000705), EC 3.3.2.6
   H2O + leukotriene A4 <-> Delta(6)-trans,Delta(8)-cis-leukotriene B4  (cytoplasm)
   Genes: YALI0F00396g
   Evidence: PMID 11601994
   Note: Reaction included due to bidirectional BLAST with S. cerevisiae gene, added by getModelFromHomology

42. leukotriene A4 hydrolase (y000706), EC 3.3.2.6
   H2O + leukotriene A4 <-> Delta(6)-trans,Delta(8)-cis-leukotriene B4  (nucleus)
   Genes: YALI0F00396g
   Evidence: PMID 11601994
   Note: Reaction included due to bidirectional BLAST with S. cerevisiae gene, added by getModelFromHomology

43. leukotriene A4 hydrolase (y000707), EC 3.3.2.6
   H2O + leukotriene A4 <-> leukotriene B4  (cytoplasm)
   Genes: YALI0F00396g
   Evidence: PMID 11601994
   Note: Reaction included due to bidirectional BLAST with S. cerevisiae gene, added by getModelFromHomology

44. leukotriene A4 hydrolase (y000708), EC 3.3.2.6
   H2O + leukotriene A4 <-> leukotriene B4  (nucleus)
   Genes: YALI0F00396g
   Evidence: PMID 11601994
   Note: Reaction included due to bidirectional BLAST with S. cerevisiae gene, added by getModelFromHomology

45. NADH dehydrogenase, cytosolic/mitochondrial (y000770), EC 1.6.5.9
   H+ [cytoplasm] + NADH [cytoplasm] + ubiquinone-6 [mitochondrion] -> NAD [cytoplasm] + ubiquinol-6 [mitochondrion]
   Genes: YALI0F25135g
   Evidence: PMID 9733747
   Note: Reaction included due to orthology and bidirectional BLAST with S. cerevisiae gene, added by getModelFromHomology

46. NADH:ubiquinone oxidoreductase (y000773), EC 1.6.5.9
   H+ + NADH + ubiquinone-6 -> NAD + ubiquinol-6  (mitochondrion)
   Genes: YALI0F25135g
   Note: Reaction included due to orthology and bidirectional BLAST with S. cerevisiae gene, added by getModelFromHomology

47. nucleoside diphosphatase (y000791), EC 3.6.1.42
   H2O + UDP -> H+ + phosphate + UMP  (Golgi)
   Genes: YALI0C17941g
   Note: Reaction included due to orthology and bidirectional BLAST with S. cerevisiae gene, added by getModelFromHomology

48. nucleoside-diphosphatase (GDP), Golgi (y000810), EC 3.6.1.42
   GDP + H2O -> GMP + H+ + phosphate  (Golgi)
   Genes: YALI0C17941g
   Note: Reaction included due to orthology and bidirectional BLAST with S. cerevisiae gene, added by getModelFromHomology

49. GDP-mannose antiport (y001165)
   GDP-alpha-D-mannose [cytoplasm] + GMP [Golgi] -> GDP-alpha-D-mannose [Golgi] + GMP [cytoplasm]
   Genes: YALI0F21791g
   Evidence: PMID 9395539
   Note: Reaction included due to bidirectional BLAST with S. cerevisiae gene, added by getModelFromHomology

50. GDP-alpha-D-mannose transport (y001803)
   GDP-alpha-D-mannose [cytoplasm] <-> GDP-alpha-D-mannose [Golgi]
   Note: Modeling reaction required for intercellular transport, gene unknown

51. 5'-nucleotidase (GMP) (y001619)
   GMP + H2O -> guanosine + phosphate  (cytoplasm)
   Genes: YALI0F26785g
   Evidence: PMID 23670538
   Note: Reaction included due to orthology with S. cerevisiae gene, added by getModelFromHomology

52. guanosine transport (y001822)
   guanosine [cytoplasm] -> guanosine [mitochondrion]
   Note: Modeling reaction required for intercellular transport, gene unknown

53. taurcholate via ABC system (y001028)
   ATP [cytoplasm] + H2O [cytoplasm] + taurocholic acid [cytoplasm] -> ADP [cytoplasm] + H+ [cytoplasm] + phosphate [cytoplasm] + taurocholic acid [vacuole]
   Genes: YALI0E14234g
   Evidence: PMID 9182565
   Note: Reaction included due to bidirectional BLAST with S. cerevisiae gene, added by getModelFromHomology

54. thioredoxin (y001037), EC 1.11.1.15
   hydrogen peroxide + TRX1 -> 2 H2O + TRX1 disulphide  (nucleus)
   Genes: YALI0E31647g and YALI0E19448g
   Evidence: PMID 12730197
   Note: Reaction included due to orthology and bidirectional BLAST with S. cerevisiae gene, added by getModelFromHomology, manual curated grRules

55. (R)-mevalonate transport (y001096)
   (R)-mevalonate [extracellular] <-> (R)-mevalonate [cytoplasm]
   Evidence: PMID 15215118
   Note: Modeling reaction required for intercellular transport, gene unknown

56. 3-hexaprenyl-4,5-dihydroxybenzoate transport (y001100)
   3-hexaprenyl-4,5-dihydroxybenzoic acid [cytoplasm] <-> 3-hexaprenyl-4,5-dihydroxybenzoic acid [mitochondrion]
   Evidence: PMID 11583838
   Note: Modeling reaction required for intercellular transport, gene unknown

57. 4-aminobutyrate transport (y001101)
   gamma-aminobutyrate [extracellular] + H+ [extracellular] -> gamma-aminobutyrate [cytoplasm] + H+ [cytoplasm]
   Genes: YALI0A03135g or YALI0A07579g or YALI0A19558g or YALI0B09537g or YALI0D00495g or YALI0D15422g or YALI0D17688g or YALI0E07205g or YALI0F01078g
   Note: Reaction included due to orthology and bidirectional BLAST with S. cerevisiae gene, added by getModelFromHomology

58. 4-aminobutyrate transport (y001608)
   gamma-aminobutyrate [cytoplasm] <-> gamma-aminobutyrate [mitochondrion]
   Note: Modeling reaction required for intercellular transport, gene unknown

59. 5-aminolevulinate transport (y001102)
   5-aminolevulinate [extracellular] + H+ [extracellular] -> 5-aminolevulinate [cytoplasm] + H+ [cytoplasm]
   Genes: YALI0A03135g or YALI0A07579g or YALI0A19558g or YALI0D00495g or YALI0D17688g or YALI0E07205g or YALI0F01078g
   Note: Reaction included due to orthology and bidirectional BLAST with S. cerevisiae gene, added by getModelFromHomology

60. 5-aminolevulinate transport (y001622)
   5-aminolevulinate [cytoplasm] <-> 5-aminolevulinate [mitochondrion]
   Note: Modeling reaction required for intercellular transport, gene unknown

61. 5-formyltetrahydrofolic acid transport (y001103)
   5-formyltetrahydrofolic acid [extracellular] <-> 5-formyltetrahydrofolic acid [cytoplasm]
   Evidence: PMID 8573145
   Note: Modeling reaction required for intercellular transport, gene unknown

62. 8-Amino-7-oxononanoate transport (y001104)
   8-amino-7-oxononanoate [extracellular] + H+ [extracellular] <-> 8-amino-7-oxononanoate [cytoplasm] + H+ [cytoplasm]
   Genes: YALI0F01078g or YALI0A19558g or YALI0E07205g or YALI0D17688g or YALI0A03135g or YALI0D00495g or YALI0E18139g or YALI0A07579g
   Evidence: PMID 10333520
   Note: Reaction curated in iYali4.0

63. acetic ester transport (y001107)
   ethyl acetate [cytoplasm] -> ethyl acetate [extracellular]
   Evidence: PMID 10653746
   Note: Modeling reaction required for intercellular transport, gene unknown

64. adenine transport (y001108)
   adenine [extracellular] + H+ [extracellular] -> adenine [cytoplasm] + H+ [cytoplasm]
   Genes: YALI0D07392g or YALI0F30569g

65. adenine transport (y001640)
   adenine [cytoplasm] <-> adenine [mitochondrion]
   Note: Modeling reaction required for intercellular transport, gene unknown

66. adenosine transport (y001109)
   adenosine [extracellular] + H+ [extracellular] -> adenosine [cytoplasm] + H+ [cytoplasm]
   Genes: YALI0C23342g
   Evidence: PMID 10827169
   Note: Reaction included due to orthology with S. cerevisiae gene, added by getModelFromHomology

67. ADP/ATP transporter (y001110)
   ADP [cytoplasm] + ATP [mitochondrion] <-> ADP [mitochondrion] + ATP [cytoplasm]
   Genes: YALI0A10659g or YALI0D08228g or YALI0F19712g
   Evidence: PMID 22672422, 7003152, 14998997
   Note: Reaction included due to bidirectional BLAST with S. cerevisiae gene, added by getModelFromHomology

68. ADP/ATP transporter (y001111)
   ADP [peroxisome] + ATP [cytoplasm] + H+ [peroxisome] -> ADP [cytoplasm] + ATP [peroxisome] + H+ [cytoplasm]
   Genes: YALI0E03058g
   Note: Reaction included due to orthology and bidirectional BLAST with S. cerevisiae gene, added by getModelFromHomology

69. allantoate uniport (y001113)
   allantoate [extracellular] -> allantoate [cytoplasm]
   Genes: YALI0C13574g or YALI0C16907g or YALI0D05819g or YALI0D13970g or YALI0F16423g
   Note: Reaction included due to bidirectional BLAST with S. cerevisiae gene, added by getModelFromHomology

70. allantoin uniport (y001114)
   allantoin [extracellular] -> allantoin [cytoplasm]
   Genes: YALI0D05621g
   Note: Reaction included due to orthology and bidirectional BLAST with S. cerevisiae gene, added by getModelFromHomology

71. ammonia transport (y001115)
   ammonium [extracellular] <-> ammonium [cytoplasm]
   Genes: YALI0E27203g or YALI0F12925g or YALI0F16896g
   Evidence: PMID 12966084
   Note: Reaction included due to orthology and bidirectional BLAST with S. cerevisiae gene, added by getModelFromHomology

72. AMP/ATP transporter (y001116)
   AMP [peroxisome] + ATP [cytoplasm] + H+ [peroxisome] -> AMP [cytoplasm] + ATP [peroxisome] + H+ [cytoplasm]
   Genes: YALI0E03058g
   Note: Reaction included due to orthology and bidirectional BLAST with S. cerevisiae gene, added by getModelFromHomology

73. biotin uptake (y001119)
   biotin [extracellular] + H+ [extracellular] -> biotin [cytoplasm] + H+ [cytoplasm]
   Genes: YALI0C00627g or YALI0C17281g or YALI0C17303g
   Note: Reaction included due to bidirectional BLAST with S. cerevisiae gene, added by getModelFromHomology

74. choline transport (y001125)
   choline [extracellular] + H+ [extracellular] -> choline [cytoplasm] + H+ [cytoplasm]
   Genes: YALI0A18183g
   Note: Reaction included due to orthology and bidirectional BLAST with S. cerevisiae gene, added by getModelFromHomology

75. choline transport (y001684)
   choline [cell envelope] <-> choline [cytoplasm]
   Note: Modeling reaction required for intercellular transport, gene unknown

76. coenzyme A transport (y001129)
   coenzyme A [cytoplasm] -> coenzyme A [mitochondrion]
   Genes: YALI0F15433g
   Evidence: PMID 11158296
   Note: Reaction included due to orthology and bidirectional BLAST with S. cerevisiae gene, added by getModelFromHomology

77. CTP transport (y001130)
   CMP [mitochondrion] + CTP [cytoplasm] + H+ [cytoplasm] -> CMP [cytoplasm] + CTP [mitochondrion] + H+ [mitochondrion]
   Genes: YALI0F05500g
   Evidence: PMID 16844075
   Note: Reaction included due to orthology and bidirectional BLAST with S. cerevisiae gene, added by getModelFromHomology

78. CTP transport, mitochondrion-mitochondrial membrane (y003960)
   CTP [mitochondrion] <-> CTP [mitochondrial membrane]
   Note: Modeling reaction required for intercellular transport, gene unknown

79. CTP/CMP antiport (y001131)
   CMP [mitochondrion] + CTP [cytoplasm] + 2 H+ [cytoplasm] -> CMP [cytoplasm] + CTP [mitochondrion] + 2 H+ [mitochondrion]
   Genes: YALI0F05500g
   Evidence: PMID 16194150
   Note: Reaction included due to orthology and bidirectional BLAST with S. cerevisiae gene, added by getModelFromHomology

80. cytidine transport (y001132)
   cytidine [extracellular] + H+ [extracellular] -> cytidine [cytoplasm] + H+ [cytoplasm]
   Genes: YALI0C23342g
   Evidence: PMID 10827170
   Note: Reaction included due to orthology with S. cerevisiae gene, added by getModelFromHomology

81. cytosine transport (y001133)
   cytosine [extracellular] + H+ [extracellular] -> cytosine [cytoplasm] + H+ [cytoplasm]
   Genes: YALI0D07392g or YALI0F30569g

82. D-lactate transport (y001136)
   (R)-lactate [extracellular] + H+ [extracellular] <-> (R)-lactate [cytoplasm] + H+ [cytoplasm]
   Genes: YALI0C15488g or YALI0C21406g or YALI0D20108g or YALI0D24607g or YALI0E32901g

83. D-lactate transport (y001137)
   (R)-lactate [cytoplasm] + H+ [cytoplasm] -> (R)-lactate [mitochondrion] + H+ [mitochondrion]
   Evidence: PMID 14871487
   Note: Modeling reaction required for intercellular transport, gene unknown

84. episterol transport (y001146)
   episterol [extracellular] <-> episterol [cytoplasm]
   Genes: YALI0E14729g or YALI0F17996g or YALI0D25828g or YALI0B02544g or YALI0C20265g or YALI0B12980g
   Evidence: PMID 12077145
   Note: Reaction curated in iYali4.0

85. episterol transport, cytoplasm-ER membrane (y003549)
   episterol [cytoplasm] <-> episterol [endoplasmic reticulum membrane]
   Note: Modeling reaction required for intercellular transport, gene unknown

86. episterol transport, ER membrane-lipid particle (y003717)
   episterol [endoplasmic reticulum membrane] <-> episterol [lipid particle]
   Note: Modeling reaction required for intercellular transport, gene unknown

87. ergosterol transport (y001147)
   ergosterol [extracellular] <-> ergosterol [cytoplasm]
   Genes: YALI0E14729g or YALI0F17996g or YALI0D25828g or YALI0B02544g or YALI0C20265g or YALI0B12980g
   Evidence: PMID 12077145
   Note: Reaction curated in iYali4.0

88. UDP-glucose:ergosterol glucosyltransferase (y001068), EC 2.4.1.173
   ergosterol + UDP-D-glucose -> ergosterol 3-beta-D-glucoside + H+ + UDP  (cytoplasm)
   Genes: YALI0D18403g
   Evidence: PMID 10224056
   Note: Reaction included due to orthology and bidirectional BLAST with S. cerevisiae gene, added by getModelFromHomology

89. ergosterol transport (y001758)
   ergosterol [endoplasmic reticulum] <-> ergosterol [cytoplasm]
   Note: Modeling reaction required for intercellular transport, gene unknown

90. ergosterol transport (y001759)
   ergosterol [cytoplasm] <-> ergosterol [lipid particle]
   Note: Modeling reaction required for intercellular transport, gene unknown

91. ergosterol transport (y001760)
   ergosterol [cytoplasm] <-> ergosterol [cell envelope]
   Note: Modeling reaction required for intercellular transport, gene unknown

92. ergosterol transport, cytoplasm-ER membrane (y003552)
   ergosterol [cytoplasm] <-> ergosterol [endoplasmic reticulum membrane]
   Note: Modeling reaction required for intercellular transport, gene unknown

93. ergosterol transport, ER-ER membrane (y003939)
   ergosterol [endoplasmic reticulum] <-> ergosterol [endoplasmic reticulum membrane]
   Note: Modeling reaction required for intercellular transport, gene unknown

94. ethanolamine transport (y001149)
   ethanolamine [extracellular] <-> ethanolamine [cytoplasm]
   Evidence: PMID 15201274
   Note: Modeling reaction required for intercellular transport, gene unknown

95. fadH2 transport (y001151)
   FADH2 [mitochondrion] -> FADH2 [cytoplasm]
   Genes: YALI0A16863g
   Evidence: PMID 8631763
   Note: Reaction included due to orthology with S. cerevisiae gene, added by getModelFromHomology

96. fecosterol transport (y001161)
   fecosterol [extracellular] <-> fecosterol [cytoplasm]
   Genes: YALI0B02544g or YALI0F17996g or YALI0B12980g or YALI0C20265g or YALI0E14729g
   Evidence: PMID 12077145
   Note: Reaction curated in iYali4.0

97. fecosterol transport, cytoplasm-ER membrane (y003550)
   fecosterol [cytoplasm] <-> fecosterol [endoplasmic reticulum membrane]
   Note: Modeling reaction required for intercellular transport, gene unknown

98. fecosterol transport, ER membrane-lipid particle (y003718)
   fecosterol [endoplasmic reticulum membrane] <-> fecosterol [lipid particle]
   Note: Modeling reaction required for intercellular transport, gene unknown

99. folic acid transport (y001164)
   folate [extracellular] <-> folate [cytoplasm]
   Evidence: PMID 15215118
   Note: Modeling reaction required for intercellular transport, gene unknown

100. glutathione transport (y001167)
   glutathione [extracellular] -> glutathione [cytoplasm]
   Genes: YALI0C22616g
   Evidence: PMID 10788431
   Note: Reaction curated in iYali4.0

101. reduced glutathione via ABC system (y000964)
   ATP [cytoplasm] + glutathione [cytoplasm] + H2O [cytoplasm] -> ADP [cytoplasm] + glutathione [vacuole] + H+ [cytoplasm] + phosphate [cytoplasm]
   Genes: YALI0E25069g or YALI0F12089g
   Evidence: PMID 9729482

102. glutathione transport (y001168)
   glutathione [cytoplasm] <-> glutathione [vacuole]
   Genes: YALI0E25069g or YALI0F12089g
   Evidence: PMID 10790694
   Note: Reaction included due to orthology with S. cerevisiae gene, added by getModelFromHomology

103. glycero-3-phospho-1-inositol transport (y001169)
   1-(sn-glycero-3-phospho)-1D-myo-inositol [extracellular] <-> 1-(sn-glycero-3-phospho)-1D-myo-inositol [cytoplasm]
   Genes: YALI0D08382g
   Evidence: PMID 15145930
   Note: Reaction included due to bidirectional BLAST with S. cerevisiae gene, added by getModelFromHomology

104. 1-(sn-glycero-3-phospho)-1D-myo-inositol transport, cell envelope-cytoplasm (y003607)
   1-(sn-glycero-3-phospho)-1D-myo-inositol [cell envelope] <-> 1-(sn-glycero-3-phospho)-1D-myo-inositol [cytoplasm]
   Note: Modeling reaction required for intercellular transport, gene unknown

105. glycero-3-phosphocholine transport (y001170)
   sn-glycero-3-phosphocholine [extracellular] <-> sn-glycero-3-phosphocholine [cytoplasm]
   Genes: YALI0D08382g
   Evidence: PMID 15145930
   Note: Reaction included due to bidirectional BLAST with S. cerevisiae gene, added by getModelFromHomology

106. sn-glycero-3-phosphocholine transport, ER membrane-cytoplasm (y003570)
   sn-glycero-3-phosphocholine [endoplasmic reticulum membrane] <-> sn-glycero-3-phosphocholine [cytoplasm]
   Note: Modeling reaction required for intercellular transport, gene unknown

107. sn-glycero-3-phosphocholine transport, cell envelope-cytoplasm (y003606)
   sn-glycero-3-phosphocholine [cell envelope] <-> sn-glycero-3-phosphocholine [cytoplasm]
   Note: Modeling reaction required for intercellular transport, gene unknown

108. glycine transport (y001173)
   H+ [extracellular] + L-glycine [extracellular] <-> H+ [cytoplasm] + L-glycine [cytoplasm]
   Genes: YALI0B09537g or YALI0B16522g or YALI0B19492g or YALI0B19800g or YALI0C00451g or YALI0C09889g or YALI0C17237g or YALI0D15422g or YALI0E10219g or YALI0F19866g
   Evidence: PMID 9573211
   Note: Reaction included due to orthology and bidirectional BLAST with S. cerevisiae gene, added by getModelFromHomology

109. glycine transport (y001811)
   L-glycine [cytoplasm] <-> L-glycine [mitochondrion]
   Note: Modeling reaction required for intercellular transport, gene unknown

110. glycogen vacuolar 'transport' via autophagy (y001174)
   glycogen [cytoplasm] -> glycogen [vacuole]
   Evidence: PMID 11486014
   Note: Modeling reaction required for intercellular transport, gene unknown

111. GTP/GDP translocase (y001175)
   GDP [mitochondrion] + GTP [cytoplasm] + H+ [cytoplasm] -> GDP [cytoplasm] + GTP [mitochondrion] + H+ [mitochondrion]
   Genes: YALI0C14498g
   Evidence: PMID 14998997
   Note: Reaction included due to orthology and bidirectional BLAST with S. cerevisiae gene, added by getModelFromHomology

112. guanine transport (y001176)
   guanine [extracellular] + H+ [extracellular] <-> guanine [cytoplasm] + H+ [cytoplasm]
   Genes: YALI0D07392g or YALI0F30569g
   Note: Reaction included due to orthology with S. cerevisiae gene, added by getModelFromHomology

113. guanine transport (y001819)
   guanine [cytoplasm] <-> guanine [mitochondrion]
   Note: Modeling reaction required for intercellular transport, gene unknown

114. inositol transport (y001177)
   H+ [extracellular] + myo-inositol [extracellular] -> H+ [cytoplasm] + myo-inositol [cytoplasm]
   Genes: YALI0F23903g
   Note: Reaction included due to orthology and bidirectional BLAST with S. cerevisiae gene, added by getModelFromHomology

115. myo-inositol transport, cytoplasm-ER membrane (y003546)
   myo-inositol [cytoplasm] <-> myo-inositol [endoplasmic reticulum membrane]
   Note: Modeling reaction required for intercellular transport, gene unknown

116. iron (II) transport (y001179)
   iron [cytoplasm] -> iron [mitochondrion]
   Evidence: PMID 9660806
   Note: Modeling reaction required for intercellular transport, gene unknown

117. isoamyl acetate transport (y001180)
   isoamyl acetate [cytoplasm] -> isoamyl acetate [extracellular]
   Evidence: PMID 10653746
   Note: Modeling reaction required for intercellular transport, gene unknown

118. isobutyl acetate transport (y001181)
   isobutyl acetate [cytoplasm] -> isobutyl acetate [extracellular]
   Evidence: PMID 10653746
   Note: Modeling reaction required for intercellular transport, gene unknown

119. isopentenyl diphosphate transport (y001182)
   isopentenyl diphosphate [cytoplasm] <-> isopentenyl diphosphate [mitochondrion]
   Evidence: PMID 11583838
   Note: Modeling reaction required for intercellular transport, gene unknown

120. L-alanine transport (y001183)
   H+ [extracellular] + L-alanine [extracellular] <-> H+ [cytoplasm] + L-alanine [cytoplasm]
   Genes: YALI0B09537g or YALI0B16522g or YALI0B19492g or YALI0B19800g or YALI0C00451g or YALI0C09889g or YALI0C17237g or YALI0D15422g or YALI0E10219g or YALI0F19866g
   Evidence: PMID 7495881, 9489675
   Note: Reaction included due to orthology and bidirectional BLAST with S. cerevisiae gene, added by getModelFromHomology

121. L-arganine transport (y001184)
   H+ [extracellular] + L-arginine [extracellular] <-> H+ [cytoplasm] + L-arginine [cytoplasm]
   Genes: YALI0B16522g or YALI0B19338g or YALI0B19492g or YALI0B19800g or YALI0C00451g or YALI0C09889g or YALI0C17237g or YALI0E10219g or YALI0F19866g
   Note: Reaction included due to orthology with S. cerevisiae gene, added by getModelFromHomology